Possible Homo sapiens genes, matched automatically to the figure's text: CDH2, CDH1, MTOR
Possible Mus musculus genes, matched automatically to the figure's text: Cdh2, Cdh1, Mtor

Caption: Schematic of cycloastragenol modulates metastasis and EMT in colorectal cancer cells via PI3K/AKT/mTOR pathways
Paper: Cycloastragenol Inhibits Colorectal Cancer Cell Metastasis via Epithelial–Mesenchymal Transition and the PI3K Signalling Pathway. JingRong Miao, et al. J Cell Mol Med. 2026 Apr;30(8). PMC13086017, F9
Pathway figure: Cycloastragenol Inhibits Colorectal Cancer Cell Metastasis via Epithelial–Mesenchymal Transition and the PI3K Signalling Pathway
